MNXR176720: RXN-1602.c

Reaction: CPD-409 + Fatty-Acids = Diacylglycerides + H2O
Not balanced or not checked.
EC numbers: 3.1.1.-

The same reaction in each source database:
- ModelSEED rxn23711 (RXN-1602.c): H2O + Diacylglycerides = CPD-409 + Fatty-Acids
